Pathway figure: In tandem operation of designed microbes in biotransformation pathway from glucose to N‐heterocycles
Paper: Bioretrosynthesis of Functionalized N‐Heterocycles from Glucose via One‐Pot Tandem Collaborations of Designed Microbes. Jing Feng, et al. Adv Sci (Weinh). 2020 Sep;7(17):2001188. PMC7507072, F1

Caption: In tandem operation of designed microbes in biotransformation pathway from glucose to N‐heterocycles. The arrows indicate metabolic flux from glucose to MPCA; genes marked in blue indicate targets for improvement or introduction, and genes marked in red indicate targets for deletion; ppc: phosphoenolpyruvate carboxylase; iclR: regulator of glyoxylate operon; thrA*, aspartate kinase; thrB, homoserine kinase; thrC, threonine synthase; lysA: diaminopimelate decarboxylase; metA: homoserine succinyltransferase; tdcB and ilvA: threonine dehydratase; tdh: threonine dehydrogenase; kbl: 2‐amino‐3‐ketobutyrate coenzyme A (CoA) ligase; rhtC: threonine transporter; xylMA: xylene monooxygenase; xylB: benzyl alcohol dehydrogenase; xylC: benzaldehyde dehydrogenase; nox: NADH oxidase; gdh: glucose dehydrogenase.
